Reduced, swimming speed leads to Increased, predation
Key event relationship 588, AOP-Wiki
Upstream event: Reduced, swimming speed
Downstream event: Increased, predation

Part of:
- Sodium channel inhibition leading to reduced survival (AOP 91)
- sodium channel inhibition leading to increased predation (AOP 93)
- Ether-a-go-go (ERG) voltage-gated potassium channel inhibition leading to reduced survival (AOP 95)